# GNAZ (G protein subunit alpha z)

Organism: Homo sapiens
Source: PhosphoSitePlus regulatory sites

Modified sites with a known effect (2):
- S16 phosphorylation: EKEAARRsRRIDRHL | domain G-alpha | function: activity, induced; protein conformation | PMID 9166747
- S27 phosphorylation: DRHLRSEsQRQRREI | domain G-alpha | function: activity, induced; protein conformation | PMID 10686433; 9166747

Protein type: Endoplasmic reticulum; G protein, heterotrimeric; G protein, heterotrimeric alpha G((i/o/t/z)); Nuclear envelope
UniProt: P19086
